Reaction: fumitremorgin C,[reduced NADPH---hemoprotein reductase]:oxygen oxidoreductase (12alpha,13alpha-dihydroxyfumitremorgin C-forming)
KEGG reaction R10414

## Equation
Fumitremorgin C + 2 [Reduced NADPH---hemoprotein reductase] + 2 Oxygen <=> 12alpha,13alpha-Dihydroxyfumitremorgin C + 2 [Oxidized NADPH---hemoprotein reductase] + 2 H2O

## Compounds
- H2O (C00001, H2O)
- Oxygen (C00007, O2)
- [Reduced NADPH---hemoprotein reductase] (C03024)
- [Oxidized NADPH---hemoprotein reductase] (C03161)
- Fumitremorgin C (C20604, C22H25N3O3)
- 12alpha,13alpha-Dihydroxyfumitremorgin C (C20605, C22H25N3O5)

## Substrate-product pairs
- Fumitremorgin C / 12alpha,13alpha-Dihydroxyfumitremorgin C (RC03173)

## Pathways
- Staurosporine biosynthesis (map00404)
- Metabolic pathways (map01100)
- Biosynthesis of secondary metabolites (map01110)

## Modules
- Fumitremorgin alkaloid biosynthesis, tryptophan + proline => fumitremorgin C/A (M00786)

## Enzymes
- fumitremorgin C monooxygenase (EC 1.14.14.119)
- Transferred to 1.14.14.119 (EC 1.14.13.177)

## Orthologs
- fumitremorgin C monooxygenase (FTMG, CYP5067A, K17826)

## Cross-references
- RHEA: 35970
